Activation, Fibroblasts
Key event 1197, AOP-Wiki

Level of organisation: Cellular
Cell type: fibroblast
Component: process cell activation (GO:0001775), action decreased

Part of:
- Estrogen receptor activation leading to breast cancer (AOP 200, as key event)
- AOPs of amorphous silica nanoparticles: ROS-mediated oxidative stress increased respiratory dysfunction and diseases. (AOP 481, as key event)